Reaction: H2O + Phylloquinone + N6-(delta2-Isopentenyl)-adenine <-> Adenine + Reduced acceptor + 3-Methylbut-2-enal (SABIO-RK)
MetaNetX Reaction: MNXR132864

Zea mays: cytokinin dehydrogenase (EC 1.5.99.12), CKX1 (Q9T0N8). Source: Catalytic reaction of cytokinin dehydrogenase: preference fro quinones as electron acceptors (PMID 14965342).
  N6-(delta2-Isopentenyl)-adenine + H2O + Phylloquinone => 3-Methylbut-2-enal + Reduced acceptor + Adenine; rate law Ternary Complex Mechanism; recombinant; pH 6.5, 37 °C; concentration(Phylloquinone) 0.0005 M, kcat 2.3 s^-1, concentration(unknown compound) 4.5e-09 to 7.3e-07 M, concentration(N6-(delta2-Isopentenyl)-adenine) 0.00015 M
  Phylloquinone + H2O + N6-(delta2-Isopentenyl)-adenine => 3-Methylbut-2-enal + Reduced acceptor + Adenine; rate law Ternary Complex Mechanism; recombinant; pH 8, 37 °C; concentration(unknown compound) 4.5e-09 to 7.3e-07 M, kcat 1.6 s^-1, concentration(Phylloquinone) 0.0005 M, concentration(N6-(delta2-Isopentenyl)-adenine) 0.00015 M